Senescence Associated Secretory Phenotype (SBML model, repository sybila/biodivine-boolean-models)

Publication: PMID 29206223

Cells and tissues are exposed to stress from numerous sources. Senescence is a protective mechanism that prevents malignant tissue changes and constitutes a fundamental mechanism of aging. It can be accompanied by a senescence associated secretory phenotype (SASP) that causes chronic inflammation. We present a Boolean network model-based gene regulatory network of the SASP, incorporating published gene interaction data. The simulation results describe current biological knowledge. The model predicts different in-silico knockouts that prevent key SASP-mediators, IL-6 and IL-8, from getting activated upon DNA damage. The NF-κB Essential Modulator (NEMO) was the most promising in-silico knockout candidate and we were able to show its importance in the inhibition of IL-6 and IL-8 following DNA-damage in murine dermal fibroblasts in-vitro. We strengthen the speculated regulator function of the NF-κB signaling pathway in the onset and maintenance of the SASP using in-silico and in-vitro approaches. We were able to mechanistically show, that DNA damage mediated SASP triggering of IL-6 and IL-8 is mainly relayed through NF-κB, giving access to possible therapy targets for SASP-accompanied diseases.

Compartments: extracellular; cytosol

Species
- DNAD [extracellular]: symbol S_46; fixed. DNA Damage, Defective Telomeres, etc. This serves as an input signal to any kind of severe DNA damage.
- Hypoxia [extracellular]: symbol S_50; fixed. Exogenous factor describing Hypoxia
- CDK2 [cytosol]: symbol S_1; initial 0; levels 0-1. Protein: Cyclin-dependent kinase 2 Gene: CDK2 UniProt ID: P24941 Gene ID: 1017
- JAK [cytosol]: symbol S_2; initial 0; levels 0-1. Tyrosine-protein kinases
- IL1 [cytosol]: symbol S_3; initial 0; levels 0-1. Interleukin-1
- Akt [cytosol]: symbol S_4; initial 0; levels 0-1. Protein: RAC-alpha serine/threonine-protein kinase Gene: AKT1 UniProt ID: P31749 Gene ID: 207
- SOCS3 [cytosol]: symbol S_5; initial 0; levels 0-1. Protein: Suppressor of cytokine signaling 3 Gene: SOCS3 UniProt ID: O14543 Gene ID: 9021
- CHK2 [cytosol]: symbol S_6; initial 0; levels 0-1. Protein: Serine/threonine-protein kinase Chk2 Gene: CHEK2 UniProt ID: O96017 Gene ID: 11200
- NEMO [cytosol]: symbol S_7; initial 0; levels 0-1. Protein: NF-kappa-B essential modulator Gene: IKBKG UniProt ID: Q9Y6K9 Gene ID: 8517
- IL1R [cytosol]: symbol S_8; initial 0; levels 0-1. Interleukin-1 receptor
- MKK [cytosol]: symbol S_9; initial 0; levels 0-1. MAP kinase kinase
- AP1 [cytosol]: symbol S_10; initial 0; levels 0-1. Activator protein 1 AP1 refers to dimeric transcription factors composed of Jun, Fos, or ATF. In this model, AP1 is a dimeric transcription factor composed of Jun and Fos.
- IkB [cytosol]: symbol S_11; initial 0; levels 0-1. NF-kappa-B inhibitor
- IKK [cytosol]: symbol S_12; initial 0; levels 0-1. Inhibitor of nuclear factor kappa-B kinase Subunits: Inhibitor of nuclear factor kappa-B kinase subunit alpha/Inhibitor of nuclear factor kappa-B kinase subunit beta Gene: CHUK/IKBKB UniProt ID: O15111/O14920 Gene ID: 1147/3551
- cFos [cytosol]: symbol S_13; initial 0; levels 0-1. Protein: Proto-oncogene c-Fos Gene: FOS UniProt ID: P01100 Gene ID: 2353
- JNK [cytosol]: symbol S_14; initial 0; levels 0-1. c-Jun kinases
- STAT3 [cytosol]: symbol S_15; initial 0; levels 0-1. Protein: Signal transducer and activator of transcription 3 Gene: STAT3 UniProt ID: P40763 Gene ID: 6774
- IL8 [cytosol]: symbol S_16; initial 0; levels 0-1. Protein: Interleukin-8 Gene: CXCL8 UniProt ID: P10145 Gene ID: 3576
- MEKK [cytosol]: symbol S_17; initial 0; levels 0-1. Mitogen-activated protein kinase kinase kinase
- E2F [cytosol]: symbol S_18; initial 0; levels 0-1. Transcription factor E2F
- MEK1_2 [cytosol]: symbol S_19; initial 0; levels 0-1. Gene ID: 5604/ 5605 Protein: Dual specificity mitogen-activated protein kinase kinase 1/Dual specificity mitogen-activated protein kinase kinase 2 Gene: MAP2K1/MAP2K2 UniProt ID: Q02750/P36507
- TAK1 [cytosol]: symbol S_20; initial 0; levels 0-1. Protein: Mitogen-activated protein kinase kinase kinase 7 Gene: MAP3K7 UniProt ID: O43318 Gene ID: 6885
- Oncogene [cytosol]: symbol S_21; initial 0; levels 0-1. Oncogene induced senescence
- MKP1 [cytosol]: symbol S_22; initial 0; levels 0-1. Protein: Dual specificity protein phosphatase 1 Gene: DUSP1 UniProt ID: P28562 Gene ID: 1843
- IL6 [cytosol]: symbol S_23; initial 0; levels 0-1. Protein: Interleukin-6 Gene: IL6 UniProt ID: P05231 Gene ID: 3569
- p38 [cytosol]: symbol S_24; initial 0; levels 0-1. p38 MAPK kinases
- Elk1 [cytosol]: symbol S_25; initial 0; levels 0-1. Protein: ETS domain-containing protein Elk-1 Gene: ELK1 UniProt ID: P19419 Gene ID: 2002
- CEBPbeta [cytosol]: symbol S_26; initial 0; levels 0-1. Protein: CCAAT/enhancer-binding protein beta Gene: CEBPB UniProt ID: P17676 Gene ID: 1051
- TAB [cytosol]: symbol S_27; initial 0; levels 0-1. TGF-beta-activated kinases
- cJun [cytosol]: symbol S_28; initial 0; levels 0-1. Protein: Transcription factor AP-1 Gene: JUN UniProt ID: P05412 Gene ID: 3725
- ATM [cytosol]: symbol S_29; initial 0; levels 0-1. Protein: protein kinase ataxia-telangiectasia mutated Gene: ATM UniProt ID: Q13315 Gene ID: 472
- mTOR [cytosol]: symbol S_30; initial 0; levels 0-1. mammalian target of rapamycin Protein: Serine/threonine-protein kinase mTOR Gene: MTOR UniProt ID: P42345 Gene ID: 2475
- p53 [cytosol]: symbol S_31; initial 0; levels 0-1. Protein: Cellular tumor antigen p53 Gene: TP53 UniProt ID: P04637 Gene ID: 7157
- RB  [cytosol]: symbol S_32; initial 0; levels 0-1. hypophosphorylated retinoblastoma protein Protein: Retinoblastoma-associated protein Gene: RB1 UniProt ID: P06400 Gene ID: 5925
- IL6R [cytosol]: symbol S_33; initial 0; levels 0-1. Protein: Interleukin-6 receptor subunit alpha Interleukin-6 receptor Gene: IL6R UniProt ID: P08887 Gene ID: 3570
- GP130 [cytosol]: symbol S_34; initial 0; levels 0-1. Protein: Interleukin-6 receptor subunit beta Gene: IL6ST UniProt ID: P40189 Gene ID: 3572
- p21 [cytosol]: symbol S_35; initial 0; levels 0-1. Protein: Cyclin-dependent kinase inhibitor 1 Gene: CDKN1A UniProt ID: P38936 Gene ID: 1026
- p16INK4 [cytosol]: symbol S_36; initial 0; levels 0-1. Protein: Cyclin-dependent kinase inhibitor 2A Gene: CDKN2A UniProt ID: P42771 Gene ID: 1029
- IRAK [cytosol]: symbol S_37; initial 0; levels 0-1. Interleukin-1 receptor-associated kinases
- MyD88 [cytosol]: symbol S_38; initial 0; levels 0-1. Protein: Myeloid differentiation primary response protein MyD88 Gene: MYD88 UniProt ID: Q99836 Gene ID: 17874
- NIK [cytosol]: symbol S_39; initial 0; levels 0-1. NF-kappaB-inducing kinase Protein: Mitogen-activated protein kinase kinase kinase 14 Gene: MAP3K14 UniProt ID: Q99558 Gene ID: 9606
- CHK1 [cytosol]: symbol S_40; initial 0; levels 0-1. Protein: Serine/threonine-protein kinase Chk1 Gene: CHEK1 UniProt ID: O1475 Gene ID: 1111
- ERK1_2 [cytosol]: symbol S_41; initial 0; levels 0-1. Gene: MAPK3/MAPK1 UniProt ID: P27361/P28482 Protein: Mitogen-activated protein kinase 3/Mitogen-activated protein kinase 1 Gene ID: 5595/5594
- MDM2 [cytosol]: symbol S_42; initial 0; levels 0-1. E3 ubiquitin-protein ligase Mdm2 Gene: MDM2 UniProt ID: Q00987 Gene ID: 4193
- CDK4 [cytosol]: symbol S_43; initial 0; levels 0-1. Protein: Cyclin-dependent kinase 4 Gene: CDK4 UniProt ID: P11802 Gene ID: 1019
- PI3K [cytosol]: symbol S_44; initial 0; levels 0-1. Phosphoinositide 3-kinase
- TRAF6 [cytosol]: symbol S_45; initial 0; levels 0-1. Protein: TNF receptor-associated factor 6 Gene: TRAF6 UniProt ID: Q9Y4K3 Gene ID: 7189
- NFkB [cytosol]: symbol S_47; initial 0; levels 0-1. Nuclear factor NF-kappa-B
- pRB [cytosol]: symbol S_48; initial 0; levels 0-1. hyperphosphorylated retinoblastoma protein Protein: Retinoblastoma-associated protein Gene: RB1 UniProt ID: P06400 Gene ID: 5925
- ATR [cytosol]: symbol S_49; initial 0; levels 0-1. Protein: Serine/threonine-protein kinase ataxia telangiectasia and Rad3-related protein Gene: ATR UniProtID: Q13535 Gene ID: 545
- HIF1 [cytosol]: symbol S_51; initial 0; levels 0-1. Protein: Hypoxia-inducible factor 1-alpha Gene: HIF1A UniProt ID: Q16665 Gene ID: 3091

Logical rules
- CDK2 [cytosol]: level 1 if S_18 = 1 and not (S_35 = 1); otherwise 0
   inputs: p21 [cytosol] (inhibits), E2F [cytosol] (activates)
   E2F activates CDK2.
- JAK [cytosol]: level 1 if S_33 = 1 and not (S_5 = 1); otherwise 0
   inputs: SOCS3 [cytosol] (inhibits), IL6R [cytosol] (activates)
   IL6R activates JAK. SOCS3 inhibits JAK and is dominant to IL6R.
- IL1 [cytosol]: level 1 if S_47 = 1; otherwise 0
   inputs: NFkB [cytosol] (activates)
   NFkB activates IL1.
- Akt [cytosol]: level 1 if S_44 = 1; otherwise 0
   inputs: PI3K [cytosol] (activates)
   PI3K activates Akt.
- SOCS3 [cytosol]: level 1 if S_15 = 1; otherwise 0
   inputs: STAT3 [cytosol] (activates)
   STAT3 activates SOCS3.
- CHK2 [cytosol]: level 1 if S_29 = 1; otherwise 0
   inputs: ATM [cytosol] (activates)
   ATM activates CHK2.
- NEMO [cytosol]: level 1 if S_46 = 1; otherwise 0
   inputs: DNAD [extracellular] (activates)
   DNAD activates NEMO.
- IL1R [cytosol]: level 1 if S_3 = 1; otherwise 0
   inputs: IL1 [cytosol] (activates)
   IL1 activates IL1R.
- MKK [cytosol]: level 1 if S_20 = 1 or S_17 = 1; otherwise 0
   inputs: TAK1 [cytosol] (activates), MEKK [cytosol] (activates)
   MEKK and TAK1 activate MKK.
- AP1 [cytosol]: level 1 if S_28 = 1 and S_13 = 1; otherwise 0
   inputs: cJun [cytosol] (activates), cFos [cytosol] (activates)
   cJun activates AP1 when cFos is active.
- IkB [cytosol]: level 1 if S_47 = 1 and not (S_12 = 1 and S_7 = 1) or S_11 = 1 and not (S_12 = 1 and S_7 = 1); otherwise 0
   inputs: IkB [cytosol] (activates), NFkB [cytosol] (activates), IKK [cytosol] (inhibits), NEMO [cytosol] (regulates)
   IkB and NFkB activate IkB. IKK inhibits IkB when NEMO is active and is dominant to IkB and NFkB.
- IKK [cytosol]: level 1 if S_4 = 1 or S_39 = 1 or S_7 = 1; otherwise 0
   inputs: Akt [cytosol] (activates), NEMO [cytosol] (activates), NIK [cytosol] (activates)
   Akt, NEMO, and NIK activates IKK.
- cFos [cytosol]: level 1 if S_15 = 1 or S_25 = 1 or S_24 = 1 or S_14 = 1 or S_26 = 1; otherwise 0
   inputs: CEBPbeta [cytosol] (activates), p38 [cytosol] (activates), JNK [cytosol] (activates), Elk1 [cytosol] (activates), STAT3 [cytosol] (activates)
   CEBPbeta, Elk1, JNK, p38, and STAT3 activate cFos.
- JNK [cytosol]: level 1 if S_9 = 1 and not (S_22 = 1); otherwise 0
   inputs: MKK [cytosol] (activates), MKP1 [cytosol] (inhibits)
   MKK activates JNK. MKP1 inhibits JNK and is dominant to MKK.
- STAT3 [cytosol]: level 1 if S_30 = 1 or S_2 = 1 or S_13 = 1 and S_28 = 1; otherwise 0
   inputs: JAK [cytosol] (activates), mTOR [cytosol] (activates), cFos [cytosol] (activates), cJun [cytosol] (activates)
   mTOR and JAK activate STAT3. cFos activates STAT3 when cJun is active.
- IL8 [cytosol]: level 1 if S_26 = 1 or S_47 = 1 or S_10 = 1; otherwise 0
   inputs: CEBPbeta [cytosol] (activates), NFkB [cytosol] (activates), AP1 [cytosol] (activates)
   AP1, CEBPbeta, and NFkB active IL8.
- MEKK [cytosol]: level 1 if S_45 = 1; otherwise 0
   inputs: TRAF6 [cytosol] (activates)
   TRAF6 activates MEKK.
- E2F [cytosol]: level 1 if S_48 = 1 and not (S_32 = 1) or S_18 = 1 and not (S_32 = 1); otherwise 0
   inputs: E2F [cytosol] (activates), pRB [cytosol] (activates), RB  [cytosol] (inhibits)
   E2F and pRB activate E2F. RB inhibits E2F and is dominant to E2F and pRB.
- MEK1_2 [cytosol]: level 1 if S_34 = 1 and S_23 = 1; otherwise 0
   inputs: GP130 [cytosol] (activates), IL6 [cytosol] (activates)
   GP130 activates MEK1_2 when IL6 is active.
- TAK1 [cytosol]: level 1 if S_45 = 1 or S_27 = 1; otherwise 0
   inputs: TAB [cytosol] (activates), TRAF6 [cytosol] (activates)
   TAB and TRAF6 activate TAK1.
- Oncogene [cytosol]: level 1 if S_23 = 1 or S_16 = 1; otherwise 0
   inputs: IL6 [cytosol] (activates), IL8 [cytosol] (activates)
   IL6 and IL8 activate Oncogene.
- MKP1 [cytosol]: level 1 if S_10 = 1; otherwise 0
   inputs: AP1 [cytosol] (activates)
   AP1 activates MKP1.
- IL6 [cytosol]: level 1 if S_47 = 1 or S_26 = 1 or S_41 = 1; otherwise 0
   inputs: CEBPbeta [cytosol] (activates), NFkB [cytosol] (activates), ERK1_2 [cytosol] (activates)
   CEBPbeta, ERK1_2, and NFkB activate IL6.
- p38 [cytosol]: level 1 if S_9 = 1 and not (S_22 = 1); otherwise 0
   inputs: MKK [cytosol] (activates), MKP1 [cytosol] (inhibits)
   MKK activates p38. MKP1 inhibits p38 and is dominant to MKK.
- Elk1 [cytosol]: level 1 if S_41 = 1; otherwise 0
   inputs: ERK1_2 [cytosol] (activates)
   ERK1_2 activates Elk1.
- CEBPbeta [cytosol]: level 1 if S_25 = 1; otherwise 0
   inputs: Elk1 [cytosol] (activates)
   Elk1 activates CEBPbeta.
- TAB [cytosol]: level 1 if S_45 = 1 or S_37 = 1; otherwise 0
   inputs: TRAF6 [cytosol] (activates), IRAK [cytosol] (activates)
   IRAK and TRAF6 activates TAB.
- cJun [cytosol]: level 1 if S_13 = 1 and (S_26 = 1 or S_24 = 1 or S_41 = 1 or S_14 = 1); otherwise 0
   inputs: CEBPbeta [cytosol] (activates), p38 [cytosol] (activates), cFos [cytosol] (activates), ERK1_2 [cytosol] (activates), JNK [cytosol] (activates)
   cFos activates cJun when CEBPbera, ERK1_2, JNK, or p38 is active.
- ATM [cytosol]: level 1 if S_46 = 1; otherwise 0
   inputs: DNAD [extracellular] (activates)
   DNAD activates ATM.
- mTOR [cytosol]: level 1 if S_4 = 1; otherwise 0
   inputs: Akt [cytosol] (activates)
   Akt activates mTOR.
- p53 [cytosol]: level 1 if S_40 = 1 and not (S_42 = 1) or S_29 = 1 and not (S_42 = 1) or S_6 = 1 and not (S_42 = 1); otherwise 0
   inputs: CHK2 [cytosol] (activates), CHK1 [cytosol] (activates), MDM2 [cytosol] (inhibits), ATM [cytosol] (activates)
   ATM, CHK1, and CHK2 activate p53. MDM2 inhibits p53 and is dominant to ATM, CHK1, and CHK2.
- RB  [cytosol]: level 1 if not (S_1 = 1 or S_43 = 1 or S_48 = 1); otherwise 0
   inputs: CDK2 [cytosol] (inhibits), CDK4 [cytosol] (inhibits), pRB [cytosol] (inhibits)
   CDK2, CDK4, and pRB inhibits RB.
- IL6R [cytosol]: level 1 if S_23 = 1; otherwise 0
   inputs: IL6 [cytosol] (activates)
   IL6 activates IL6R.
- GP130 [cytosol]: level 1 if S_23 = 1; otherwise 0
   inputs: IL6 [cytosol] (activates)
   IL6 activates GP130.
- p21 [cytosol]: level 1 if S_51 = 1 or S_31 = 1; otherwise 0
   inputs: HIF1 [cytosol] (activates), p53 [cytosol] (activates)
   HIF1 and p53 activate p21.
- p16INK4 [cytosol]: level 1 if S_21 = 1 or S_46 = 1; otherwise 0
   inputs: DNAD [extracellular] (activates), Oncogene [cytosol] (activates)
   DNAD and Oncogene activate p16INK4.
- IRAK [cytosol]: level 1 if S_37 = 1 or S_38 = 1 or S_8 = 1; otherwise 0
   inputs: IL1R [cytosol] (activates), IRAK [cytosol] (activates), MyD88 [cytosol] (activates)
   ILR, IRAK, and MyD88 activate IRAK.
- MyD88 [cytosol]: level 1 if S_8 = 1; otherwise 0
   inputs: IL1R [cytosol] (activates)
   IL1R activates MyD88.
- NIK [cytosol]: level 1 if S_20 = 1; otherwise 0
   inputs: TAK1 [cytosol] (activates)
   TAK1 activates NIK
- CHK1 [cytosol]: level 1 if S_49 = 1; otherwise 0
   inputs: ATR [cytosol] (activates)
   ATR activates CHK1.
- ERK1_2 [cytosol]: level 1 if S_19 = 1 and S_23 = 1; otherwise 0
   inputs: IL6 [cytosol] (activates), MEK1_2 [cytosol] (activates)
   MEK1_2 actuvates ERK1_2 when IL6 is active.
- MDM2 [cytosol]: level 1 if S_31 = 1 and not (S_29 = 1); otherwise 0
   inputs: p53 [cytosol] (activates), ATM [cytosol] (inhibits)
   p53 activates MDM2. ATM inhibits p53 and is dominant to MDM2.
- CDK4 [cytosol]: level 1 if not (S_35 = 1 or S_36 = 1); otherwise 0
   inputs: p21 [cytosol] (inhibits), p16INK4 [cytosol] (inhibits)
   p16INK4 inhibits CDK4. p21 inhibits CDK4.
- PI3K [cytosol]: level 1 if S_2 = 1; otherwise 0
   inputs: JAK [cytosol] (activates)
   JAK activates PI3K.
- TRAF6 [cytosol]: level 1 if S_37 = 1; otherwise 0
   inputs: IRAK [cytosol] (activates)
   IRAK activates TRAF6.
- NFkB [cytosol]: level 1 if S_12 = 1 and not (S_11 = 1); otherwise 0
   inputs: IkB [cytosol] (inhibits), IKK [cytosol] (activates)
   IKK activates NFkB. IkB inhibits NFkB and is dominant to IKK.
- pRB [cytosol]: level 1 if S_1 = 1 or S_43 = 1; otherwise 0
   inputs: CDK2 [cytosol] (activates), CDK4 [cytosol] (activates)
   CDK2 and CDK4 activate pRB.
- ATR [cytosol]: level 1 if S_46 = 1; otherwise 0
   inputs: DNAD [extracellular] (activates)
   DNAD activates ATR.
- HIF1 [cytosol]: level 1 if S_50 = 1 and not (S_31 = 1); otherwise 0
   inputs: p53 [cytosol] (inhibits), Hypoxia [extracellular] (activates)
   Hypoxia activates HIF1. p53 inhibits HIF1 and is dominant to Hypoxia.